loxl5b (ZFIN:ZDB-GENE-070818-3)
GO-CAM causal activity model. Organism: Danio rerio.

Annotated activities:
- loxl5b acts causally upstream of or within notochord morphogenesis [PMID 18816837]
- loxl5b acts causally upstream of or within notochord development [PMID 17543297]